Candidate Homo sapiens genes, from OCR of the figure and alias matching: PURB, PURA, HPT

Caption: Metabolic map of the purine biosynthetic pathway. Dashed lines indicate multiple enzymatic steps; boxes denote contributing enzymes of de novo biosynthetic pathway (dark gray) and salvage pathway (light gray). Red lines indicate feedback inhibition of the rate controlling step of the purine biosynthetic pathway, regulating the activity of the PRPP amidotransferase by the most stringent inhibitors GMP and AMP based on Zhou et al. []. Abbreviations: R5P, ribose 5-phosphate; PRPP, 5-phosphoribosyl 1-pyrophosphate; IMP, inosine 5-monophosphate; AMP, adenosine 5-monophosphate; XMP xanthosine 5-monophosphate; GMP, guanosine 5-monophosphate; purA, adenylosuccinate synthetase; purB, adenylosuccinate lyase; guaB2, IMP dehydrogenase; guaA, GMP synthase; apt, adenine phosphoribosyltransferase; hpt, hypoxanthine-guanine phosphoribosyltransferase.
Paper: Metabolic engineering of the purine biosynthetic pathway in Corynebacterium glutamicum results in increased intracellular pool sizes of IMP and hypoxanthine. Susanne Peifer, et al. Microb Cell Fact. 2012;11:138-138. PMC3538647, F1
Pathway figure: Metabolic map of the purine biosynthetic pathway
